Reaction: diphosphate + CO2 + 2dmmq7 = all-trans-octaprenyl diphosphate + 1,4-dihydroxy-2-naphthoate
Not balanced or not checked.
Compounds:
- diphosphate (MNXM11; chebi:33019), HO7P2, charge -3, SMILES [H]OP(=O)([O-])OP(=O)([O-])[O-]
- CO2 (MNXM13; chebi:16526), CO2, charge 0, SMILES O=C=O
- 2dmmq7 (MNXM90597; seedM:cpd11425)
- all-trans-octaprenyl diphosphate (MNXM1372305; chebi:57711), C40H65O7P2, charge -3, SMILES CC(C)=CCC/C(C)=C/CC/C(C)=C/CC/C(C)=C/CC/C(C)=C/CC/C(C)=C/CC/C(C)=C/CC/C(C)=C/COP(=O)([O-])OP(=O)([O-])[O-]
- 1,4-dihydroxy-2-naphthoate (MNXM552; chebi:11173), C11H7O4, charge -1, SMILES O=C([O-])C1=C(O)C2=C(C=CC=C2)C(O)=C1

The same reaction in each source database:
- ModelSEED: 1-4-Dihydroxy-2-naphthoate + Farnesylfarnesylgeraniol = CO2 + PPi + 2dmmq7

Names: all-trans-polyprenyl diphosphate:1,4-dihydroxy-2-naphthoate polyprenyltransferase; R05617; 1,4-dihydroxy-2-naphthoate polyprenyltransferase
EC numbers: 2.5.1.74 (1,4-dihydroxy-2-naphthoate polyprenyltransferase)
Source identifiers: ModelSEED rxn06943
MetaNetX MNXR135432
